Relations of Homo sapiens ALG10 in HumanCyc, through Pathway Commons
These relations were computed from reaction records, so a cited paper may support only one of the underlying steps.

ALG10 catalyses a step that follows the step catalysed by ALG5; ALG8 [PMID 9597543, 15235028, 15710750, 16007612].
ALG10 catalyses a step that precedes the step catalysed by ALG5; DPAGT1; DPM1 [PMID 10835346]; DPM2 [PMID 10835346]; DPM3 [PMID 10835346].
ALG10 controls consumption of alpha-D-Glc-(1->3)-alpha-D-Glc-(1->3)-alpha-D-Man-(1->2)-alpha-D-Man-(1->2)-alpha-D-Man-(1->3)-[alpha-D-Man-(1->2)-alpha-D-Man-(1->3)-[alpha-D-Man-(1->2)-alpha-D-Man-(1->6)]-alpha-D-Man-(1->6)]-beta-D-Man-(1->4)-beta-D-GlcNAc-(1->4)-D-GlcNAc(PP-Dol)(2-); dolichyl beta-D-glucosyl phosphate(1-).
ALG10 controls production of dolichyl phosphate.